Obtusifoliol (cpd01334) in ModelSEED biochemistry

formula C30H50O, charge 0, mass 426.0; SMILES C=C(CC[C@@H](C)[C@H]1CC[C@@]2(C)C3=C(CC[C@]12C)[C@@]1(C)CC[C@H](O)[C@@H](C)[C@@H]1CC3)C(C)C; InChIKey MMNYKQIDRZNIKT-VSADUBDNSA-N

Synonyms: 4alpha,14alpha-Dimethyl-24-methylene-5alpha-cholesta-8-en-3beta-ol; 4alpha,14alpha-Dimethyl-5alpha-ergosta-8,24(28)-dien-3beta-ol; 4alpha,14alpha-dimethyl-24-methylene-5alpha-cholesta-8-en-3beta-ol; 4alpha,14alpha-dimethyl-5alpha-ergosta-8,24(28)-dien-3beta-ol

KEGG C01943; MetaCyc OBTUSIFOLIOL

Formed in:
- Cycloeucalenol <=> Obtusifoliol (rxn02677, EC 5.5.1.9)
Consumed in:
- 3 NADPH + 3 O2 + 2 H+ + Obtusifoliol => 4 H2O + 3 NADP + Formate + delta8,14 -Sterol (rxn03996, EC 1.14.13.70)
- 3 NADPH + 3 O2 + Obtusifoliol => 3 NADP + Formate + delta8,14 -Sterol (rxn30557, EC 1.14.13.70-)
- 2 NADPH + 3 O2 + 2 Obtusifoliol => 2 H2O + 2 NADP + 2 Formate + 4 H+ + 2 delta8,14 -Sterol (rxn31478)
- 3 O2 + Obtusifoliol + 3 Reduced flavin <=> 4 H2O + Formate + 4 H+ + delta8,14 -Sterol + 3 Flavin (rxn42444)
- Obtusifoliol <=> 4alpha,14alpha-dimethyl-porifersta-8,25(27)-dienol (rxn45120)
- O2 + Obtusifoliol + Reduced flavin <=> H2O + H+ + Flavin + 30-hydroxyobtusifoliol (rxn45749)
- S-Adenosyl-L-methionine + Obtusifoliol <=> S-Adenosyl-homocysteine + H+ + 4alpha,14alpha-dimethyl-porifersta-8,25(27)-dienol (rxn57230)